Pathway figure: Microglia Polarization: A Novel Target of Exosome for Stroke Treatment
Paper: Microglia Polarization: A Novel Target of Exosome for Stroke Treatment. Teng Wan, et al. Front Cell Dev Biol. 2022;10:842320. PMC8959940, F1
Automatic matches of the figure's words to Homo sapiens gene names (unchecked): CH25H, XM, NOTCH1, NFAT5, IRAK1, TAB2, STAT6, SMAD2
Automatic matches of the figure's words to Mus musculus gene names (unchecked): Ch25h, Notch1, Nfat5, Irak1, Tab2, Ym, Stat6, mc, Smad2, 106821731

Caption: Roles of exosome miRNA in microglia polarization. Different miRNAs secreted by exosomes are able to play a role in regulating microglia polarization through multiple signaling pathways. miR-216-3p, miR-223, miR-101-3p, miR-26a-5p, miR-326, miR-182, miR-17-5p, miR-140-5p, miR-9, miR-let7, miR-181c are able to inhibit TLR expression. miR-192-5p, miR-183, miR-378, miR-140-3p, miR -222 are able to directly inhibit the expression of inflammatory factors. miR-26b-5p inhibits the TLR signaling pathway by suppressing the expression of CH25H. miR-34a, miR-21, miR-216-3p are able to directly inhibit the expression of NF-κB. miR—21-5p, and miR-29b-3p inhibits the expression of the pro-inflammatory factor iNOS. miR-155 inhibits NF-κB activation by suppressing TAB2. miR-26b-5p inhibits C/EBPα expression. miR-146a-5p inhibits the expression of IRAK1 and NFAT5, thereby suppressing the expression of inflammation-associated genes and products. miR-34a inhibits the expression of Notch-κB. MiR-34a is able to inhibit Notch-1. The above miRNAs promote microglia M2 polarization and anti-inflammatory factor production. miR-155 promotes microglia M1 polarization and inflammatory factor production by inhibiting the expression of IL-13 receptor, SMAD2 and C/EBPβ. Abbreviations: TLR, toll like receptor; iNOS, inducible nitric oxide synthase; TGF β, transforming growth factor β; Ym, chitinase-like proteins; C/EBPα, CCAAT/enhancer-binding protein α; C/EBPβ, CCAAT/enhancer-binding protein β; TNF-α, tumour necrosis factor α; STAT6, signal transducer and activator of transcription 6; NF-κB, Nuclear factor kappa B; NFAT5, nuclear factor of activated T cells 5; IRAK1, interleukin-1 receptor-associated kinase1; TAB2, TGF-Beta-Activated Kinase 1-Binding Protein 2; SMAD2, Sma- And Mad-Related Protein 2.
